# importin subunit alpha-1/8
KEGG ortholog K15043
Symbol: KPNA2_7

[Pathways]
* Nucleocytoplasmic transport (map03013)
* Influenza A (map05164)
* Chemical carcinogenesis - receptor activation (map05207)

[Diseases]
* Oocyte/zygote/embryo maturation arrest (H01897)

[Functional classification]
* KEGG Orthology (KO) > Brite Hierarchies > Protein families: genetic information processing > Chromosome and associated proteins
* Chromosome and associated proteins > Eukaryotic type > Centrosome formation proteins > Spindle formation proteins

[Genes in model organisms]
* Homo sapiens (human): KPNA2, KPNA7
* Mus musculus (house mouse): Kpna2, Kpna7
* Drosophila melanogaster (fruit fly): Pen
* Rattus norvegicus (rat): Kpna2l1, Kpna7, Kpna2
* Danio rerio (zebrafish): kpna7, kpna2

[Cross-references]
* TC: 1.I.1.1

[References]
* O'Neill RE et al. Nuclear import of influenza virus RNA can be mediated by viral nucleoprotein and transport factors required for protein import. J Biol Chem 270:22701-4 (1995) PMID:7559393
* Weis K et al. Identification of hSRP1 alpha as a functional receptor for nuclear localization sequences. Science 268:1049-53 (1995) PMID:7754385
* Kelley JB et al. Karyopherin alpha7 (KPNA7), a divergent member of the importin alpha family of nuclear import receptors. BMC Cell Biol 11:63 (2010) doi:10.1186/1471-2121-11-63
